14alpha-Hydroxymethylsteroid
KEGG compound C21920

## Properties
Formula: C20H34O
Exact mass: 290.2610
Mol weight: 290.48

## Reactions
14alpha-Methylsteroid + [Reduced NADPH---hemoprotein reductase] + Oxygen <=> 14alpha-Hydroxymethylsteroid + [Oxidized NADPH---hemoprotein reductase] + H2O (R12119, EC 1.14.14.154)
14alpha-Hydroxymethylsteroid + [Reduced NADPH---hemoprotein reductase] + Oxygen <=> 14alpha-Formylsteroid + [Oxidized NADPH---hemoprotein reductase] + 2 H2O (R12120, EC 1.14.14.154)
14alpha-Methylsteroid + 2 Reduced ferredoxin + 2 H+ + Oxygen <=> 14alpha-Hydroxymethylsteroid + 2 Oxidized ferredoxin + H2O (R12318, EC 1.14.15.36)
14alpha-Hydroxymethylsteroid + 2 Reduced ferredoxin + 2 H+ + Oxygen <=> 14alpha-Formylsteroid + 2 Oxidized ferredoxin + 2 H2O (R12321, EC 1.14.15.36)

## Comment
Generic compound in reaction hierarchy

## Cross-references
PubChem: 376218953
